Pathway: thiamine diphosphate biosynthesis
Organism: Salmonella paratyphi B (strain ATCC BAA-1250 / SPB7)

Class: Cofactor biosynthesis

Member: Phosphomethylpyrimidine synthase, gene thiC (SPAB_05154), UniProt A9N0K6, EC 4.1.99.17
  5-amino-1-(5-phospho-beta-D-ribosyl)imidazole + S-adenosyl-L-methionine = 4-amino-2-methyl-5-(phosphooxymethyl)pyrimidine + CO + 5'-deoxyadenosine + formate + L-methionine + 3 H(+) [RHEA:24840]
  Cofactors: [4Fe-4S] cluster
  Function: Catalyzes the synthesis of the hydroxymethylpyrimidine phosphate (HMP-P) moiety of thiamine from aminoimidazole ribotide (AIR) in a radical S-adenosyl-L-methionine (SAM)-dependent reaction.
  Evidence for the pathway: by sequence model
Member: Thiazole synthase, gene thiG (SPAB_05150), UniProt A9N0K2, EC 2.8.1.10
  [ThiS sulfur-carrier protein]-C-terminal-Gly-aminoethanethioate + 2-iminoacetate + 1-deoxy-D-xylulose 5-phosphate = [ThiS sulfur-carrier protein]-C-terminal Gly-Gly + 2-[(2R,5Z)-2-carboxy-4-methylthiazol-5(2H)-ylidene]ethyl phosphate + 2 H2O + H(+) [RHEA:26297]
  Location: Cytoplasm
  Function: Catalyzes the rearrangement of 1-deoxy-D-xylulose 5-phosphate (DXP) to produce the thiazole phosphate moiety of thiamine. Sulfur is provided by the thiocarboxylate moiety of the carrier protein ThiS. In vitro, sulfur can be provided by H(2)S.
  Evidence for the pathway: by sequence model
Member: tRNA sulfurtransferase, gene thiI (SPAB_03158), UniProt A9MX06, EC 2.8.1.4
  [ThiI sulfur-carrier protein]-S-sulfanyl-L-cysteine + a uridine in tRNA + 2 reduced [2Fe-2S]-[ferredoxin] + ATP + H(+) = [ThiI sulfur-carrier protein]-L-cysteine + a 4-thiouridine in tRNA + 2 oxidized [2Fe-2S]-[ferredoxin] + AMP + diphosphate [RHEA:24176]
  [ThiS sulfur-carrier protein]-C-terminal Gly-Gly-AMP + S-sulfanyl-L-cysteinyl-[cysteine desulfurase] + AH2 = [ThiS sulfur-carrier protein]-C-terminal-Gly-aminoethanethioate + L-cysteinyl-[cysteine desulfurase] + A + AMP + 2 H(+) [RHEA:43340]
  Location: Cytoplasm
  Evidence for the pathway: by sequence model

Sub-pathway: 4-methyl-5-(2-phosphoethyl)-thiazole from 5-(2-hydroxyethyl)-4-methylthiazole
Step 1 of 1: Hydroxyethylthiazole kinase, gene thiM (SPAB_00876), UniProt A9N7J2, EC 2.7.1.50
  5-(2-hydroxyethyl)-4-methylthiazole + ATP = 4-methyl-5-(2-phosphooxyethyl)-thiazole + ADP + H(+) [RHEA:24212]
  Cofactors: Mg(2+)
  Function: Catalyzes the phosphorylation of the hydroxyl group of 4-methyl-5-beta-hydroxyethylthiazole (THZ).
  Evidence for the pathway: by sequence model

Sub-pathway: thiamine phosphate from 4-amino-2-methyl-5-diphosphomethylpyrimidine and 4-methyl-5-(2-phosphoethyl)-thiazole
Step 1 of 1: Thiamine-phosphate synthase, gene thiE (SPAB_05153), UniProt A9N0K5, EC 2.5.1.3
  2-[(2R,5Z)-2-carboxy-4-methylthiazol-5(2H)-ylidene]ethyl phosphate + 4-amino-2-methyl-5-(diphosphooxymethyl)pyrimidine + 2 H(+) = thiamine phosphate + CO2 + diphosphate [RHEA:47844]
  2-(2-carboxy-4-methylthiazol-5-yl)ethyl phosphate + 4-amino-2-methyl-5-(diphosphooxymethyl)pyrimidine + 2 H(+) = thiamine phosphate + CO2 + diphosphate [RHEA:47848]
  4-methyl-5-(2-phosphooxyethyl)-thiazole + 4-amino-2-methyl-5-(diphosphooxymethyl)pyrimidine + H(+) = thiamine phosphate + diphosphate [RHEA:22328]
  Cofactors: Mg(2+)
  Function: Condenses 4-methyl-5-(beta-hydroxyethyl)thiazole monophosphate (THZ-P) and 2-methyl-4-amino-5-hydroxymethyl pyrimidine pyrophosphate (HMP-PP) to form thiamine monophosphate (TMP).
  Evidence for the pathway: by sequence model

Sub-pathway: thiamine phosphate from thiamine
Step 1 of 1: Thiamine kinase, gene thiK (SPAB_02314), UniProt A9N5J7, EC 2.7.1.89
  thiamine + ATP => thiamine phosphate + ADP + H(+) [RHEA:12012]
  Evidence for the pathway: by sequence model
